Weimann2004_CircadianOscillator (BioModels BIOMD0000000170)

Organism: Mammalia
Publication: PMID 15347590
Annotated as: KEGG hsa04710, GO:0007623

The model reproduces the time profile of the species as depicted in Fig 3A of the paper. Model successfully tested on MathSBML and Jarnac.

Compartments: Nucleus (size 1); Cytoplasm (size 1)

Species
- Per2 or Cry mRNA [Cytoplasm]: symbol y1; initial 0.2; UniProt O15055 PER2; UniProt Q16526 CRY1; CHEBI:33699; KEGG C00046
- PER2_CRY_complex_cytoplasm [Cytoplasm]: symbol y2; initial 0; UniProt O15055 PER2; UniProt Q16526 CRY1
- PER2_CRY_complex_nucleus [Nucleus]: symbol y3; initial 1.1; UniProt O15055 PER2; UniProt Q16526 CRY1
- Bmal1 mRNA [Cytoplasm]: symbol y4; initial 0.8; CHEBI:33699; KEGG C00046; UniProt Q8IUT4 BMAL1
- BMAL1_cytoplasm [Cytoplasm]: symbol y5; initial 1; UniProt Q8IUT4 BMAL1
- BMAL1_nucleus [Nucleus]: symbol y6; initial 1; UniProt Q8IUT4 BMAL1
- Active BMAL1 [Nucleus]: symbol y7; initial 1.05; UniProt Q8IUT4 BMAL1

Reactions
1. per2_cry_transcription: (nothing) => Per2 or Cry mRNA [Cytoplasm]
   rate = Cytoplasm * trans_per2_cry
   GO:0006351
2. per2_cry_mRNA_degradation: Per2 or Cry mRNA [Cytoplasm] => (nothing)
   rate = Cytoplasm * k1d * y1
   GO:0006402
3. per2_cry_complex_formation: (nothing) => PER2_CRY_complex_cytoplasm [Cytoplasm]
   modifier: Per2 or Cry mRNA [Cytoplasm] (raises the rate)
   rate = Cytoplasm * k2b * y1^q
   GO:0046982
4. cytoplasmic_per2_cry_complex_degradation: PER2_CRY_complex_cytoplasm [Cytoplasm] => (nothing)
   rate = Cytoplasm * k2d * y2
   GO:0044257
5. per2_cry_nuclear_import: PER2_CRY_complex_cytoplasm [Cytoplasm] => PER2_CRY_complex_nucleus [Nucleus]
   rate = Cytoplasm * k2t * y2
   GO:0051170
6. per2_cry_nuclear_export: PER2_CRY_complex_nucleus [Nucleus] => PER2_CRY_complex_cytoplasm [Cytoplasm]
   rate = Nucleus * k3t * y3
   GO:0051168
7. nuclear_per2_cry_complex_degradation: PER2_CRY_complex_nucleus [Nucleus] => (nothing)
   rate = Nucleus * k3d * y3
   GO:0044257
8. Bmal1_transcription: (nothing) => Bmal1 mRNA [Cytoplasm]
   rate = Cytoplasm * trans_Bmal1
   GO:0006351
9. Bmal1_mRNA_degradation: Bmal1 mRNA [Cytoplasm] => (nothing)
   rate = Cytoplasm * k4d * y4
   GO:0006402
10. BMAL1_translation: (nothing) => BMAL1_cytoplasm [Cytoplasm]
   modifier: Bmal1 mRNA [Cytoplasm] (raises the rate)
   rate = Cytoplasm * k5b * y4
   GO:0006412
11. cytoplasmic_BMAL1_degradation: BMAL1_cytoplasm [Cytoplasm] => (nothing)
   rate = Cytoplasm * k5d * y5
   GO:0044257
12. BMAL1_nuclear_import: BMAL1_cytoplasm [Cytoplasm] => BMAL1_nucleus [Nucleus]
   rate = Cytoplasm * k5t * y5
   GO:0051170
13. BMAL1_nuclear_export: BMAL1_nucleus [Nucleus] => BMAL1_cytoplasm [Cytoplasm]
   rate = Nucleus * k6t * y6
   GO:0051168
14. nuclear_BMAL1_degradation: BMAL1_nucleus [Nucleus] => (nothing)
   rate = Nucleus * k6d * y6
   GO:0044257
15. BMAL1_activation: BMAL1_nucleus [Nucleus] => Active BMAL1 [Nucleus]
   rate = Nucleus * k6a * y6
   GO:0051091
16. BMAL1_deactivation: Active BMAL1 [Nucleus] => BMAL1_nucleus [Nucleus]
   rate = Nucleus * k7a * y7
   GO:0043433
17. Active_BMAL1_degradation: Active BMAL1 [Nucleus] => (nothing)
   rate = Nucleus * k7d * y7
   GO:0044257

Rules and equations
- trans_per2_cry = v1b * (y7 + c) / (k1b * (1 + (y3 / k1i)^hill_coeff) + y7 + c)
- trans_Bmal1 = v4b * y3^r / (k4b^r + y3^r)
- y5_y6_y7 = y5 + y6 + y7

Parameters
v1b = 9 nM per hour; c = 0.01 nM; k1b = 1 nM; k1i = 0.56 nM; hill_coeff = 8; v4b = 3.6 nM per hour; r = 3; k4b = 2.16 nM; k1d = 0.12 hr inv; k2b = 0.3 nM inv hr inv; q = 2; k2d = 0.05 hr inv
k2t = 0.24 hr inv; k3t = 0.02 hr inv; k3d = 0.12 hr inv; k4d = 0.75 hr inv; k5b = 0.24 hr inv; k5d = 0.06 hr inv; k5t = 0.45 hr inv; k6t = 0.06 hr inv; k6d = 0.12 hr inv; k6a = 0.09 hr inv; k7a = 0.003 hr inv; k7d = 0.09 hr inv